# three prime repair exonuclease 1
KEGG ortholog K10790
Symbol: TREX1
EC: 3.1.11.2

Pathways
Cytosolic DNA-sensing pathway (map04623)

Diseases
Systemic lupus erythematosus (H00080)
Aicardi-Goutieres syndrome (H00290)
Familial chilblain lupus (FCL) (H00291)
Retinal vasculopathy with cerebral leukodystrophy (H01000)

Functional classification
KEGG Orthology (KO) > Brite Hierarchies > Protein families: genetic information processing > DNA repair and recombination proteins
Enzymes > 3. Hydrolases > 3.1  Acting on ester bonds > 3.1.11  Exodeoxyribonucleases producing 5'-phosphomonoesters > 3.1.11.2  exodeoxyribonuclease III
DNA repair and recombination proteins > Eukaryotic type > Other factors with a suspected DNA repair function > Nucleases

Genes in model organisms
Homo sapiens (human): TREX1
Mus musculus (house mouse): Trex1
Drosophila melanogaster (fruit fly): CG3165
Rattus norvegicus (rat): Trex1

Cross-references
GO: 0008296

References
Mazur DJ and Perrino FW. Identification and expression of the TREX1 and TREX2 cDNA sequences encoding mammalian 3'-->5' exonucleases. J Biol Chem 274:19655-60 (1999) doi:10.1074/jbc.274.28.19655
